# Postsynaptic recycling endosome membrane
Organism: Homo sapiens
Source: UniProt location, location

Members (2):
- AKAP5, ZDHHC2